Drug group: Tilsotolimod
KEGG drug group DG03024

Members
- D11504  Tilsotolimod (USAN/INN)
- D11505  Tilsotolimod sodium (USAN)
